CellML model, repository biosimulations/biosimulations-physiome: Dynamics of Muscle Glycogenolysis Modeled with pH Time Course Computation and pH-Dependent Reaction Equilibria and Enzyme Kinetics (part 1 of 2)

Publication: PMID 16617075

This CellML model runs in PCenv, COR and OpenCell to recreate the published results. The model was adapted from the original matlab, and the units are consistent throughout. This particular model replicates experiment 29, with the fraction of Glycogen Phosphorylase A set to 0.2%, and can reproduce figures 3, 4, 6, 10, 11 and 18 from the original paper.
ABSTRACT: Cellular metabolites are moieties defined by their specific binding constants to H1, Mg21, and K1 or anions without ligands. As a consequence, every biochemical reaction in the cytoplasm has an associated proton stoichiometry that is generally noninteger- and pH-dependent. Therefore, with metabolic flux, pH is altered in a medium with finite buffer capacity. Apparent equilibrium constants and maximum enzyme velocities, which are functions of pH, are also altered. We augmented an earlier mathematical model of skeletal muscle glycogenolysis with pH-dependent enzyme kinetics and reaction equilibria to compute the time course of pH changes. Analysis shows that kinetics and final equilibrium states of the closed system are highly constrained by the pH-dependent parameters. This kinetic model of glycogenolysis, coupled to creatine kinase and adenylate kinase, simulated published experiments made with a cell-free enzyme mixture to reconstitute the network and to synthesize PCr and lactate in vitro. Using the enzyme kinetic and thermodynamic data in the literature, the simulations required minimal adjustments of parameters to describe the data. These results show that incorporation of appropriate physical chemistry of the reactions with accurate kinetic modeling gives a reasonable simulation of experimental data and is necessary for a physically correct representation of the metabolic network. The approach is general for modeling metabolic networks beyond the specific pathway and conditions presented here.
The original paper reference is cited below:
Dynamics of Muscle Glycogenolysis Modeled with pH Time Course Computation and pH-Dependent Reaction Equilibria and Enzyme Kinetics, Kalyan Vinnakota, Melissa L. Kemp, and Martin J. Kushmerick, 2006, Biophysical Journal, volume 91, 1264-1287. PubMed ID: 16617075

Component environment
  addbuffer = Par_97
  pHstat = Par_98
  pH_cy = {pH_calc if time <= 1 or time > 1 and addbuffer = 0; otherwise pHstat}
Component global_parameters
  values: R = 0.008314 kilojoule per kelvin per mole, T1 = 298.15 kelvin
  T = Par_94
  I = Par_90
Component parameters
  Par_1 = 0.05
  Par_2 = 0.002
  Par_3 = 0.0017
  Par_4 = 0.004
  Par_5 = 0.002
  Par_6 = 0.0047
  Par_7 = 0.00015
  Par_8 = 0.0027
  Par_9 = 0.0101
  Par_10 = 0.0002
  Par_11 = 0.0046
  Par_12 = 0.015
  Par_13 = 0.0015
  Par_14 = 0.0074
  Par_15 = 0.0044
  Par_16 = 0.00266055
  Par_17 = 0.02
  Par_18 = 1.75052
  Par_19 = 0.48
  Par_20 = 6.3e-05
  Par_21 = 3e-05
  Par_22 = 0.88
  Par_23 = 0.00048
  Par_24 = 0.000119
  Par_25 = 0.056
  Par_26 = 0.00018
  Par_27 = 0.02
  Par_28 = 8e-05
  Par_29 = 0.00025
  Par_30 = 0.00402
  Par_31 = 0.00402
  Par_32 = 0.0027
  Par_33 = 0.0027
  Par_34 = 0.00087
  Par_35 = 6e-05
  Par_36 = 0.01
  Par_37 = 0.01
  Par_38 = 13
  Par_39 = 0.0106591
  Par_40 = 5e-05
  Par_41 = 0.002
  Par_42 = 0.001
  Par_43 = 12
  Par_44 = 0.00032
  Par_45 = 0.00061
  Par_46 = 0.0825
  Par_47 = 0.00018
  Par_48 = 1.2e-05
  Par_49 = 0.00022
  Par_50 = 8e-06
  Par_51 = 1.265
  Par_52 = 2.5e-06
  Par_53 = 9e-05
  Par_54 = 0.00029
  Par_55 = 8e-07
  Par_56 = 3.3e-06
  Par_57 = 1.12
  Par_58 = 0.002
  Par_59 = 8e-06
  Par_60 = 0.0012
  Par_61 = 0.00035
  Par_62 = 1.12
  Par_63 = 0.0002
  Par_64 = 1.4e-05
  Par_65 = 0.192
  Par_66 = 0.0001
  Par_67 = 0.00037
  Par_68 = 1.44
  Par_69 = 8e-05
  Par_70 = 0.0003
  Par_71 = 0.00705
  Par_72 = 0.00113
  Par_73 = 1.92
  Par_74 = 0.000335
  Par_75 = 2e-06
  Par_76 = 0.017
  Par_77 = 0.000849
  Par_78 = 0.5
  Par_79 = 0.00111
  Par_80 = 0.0035
  Par_81 = 0.000135
  Par_82 = 0.0039
  Par_83 = 0.0038
  Par_84 = 0.88
  Par_85 = 0.00032
  Par_86 = 0.00027
  Par_87 = 0.00035
  Par_88 = 0
  Par_89 = 0.0001
  Par_90 = 0.1
  Par_91 = 0.015
  Par_92 = 0.025
  Par_93 = 0.01
  Par_94 = 303.15
  Par_95 = 0.005
  Par_96 = 0.08
  Par_97 = 1
  Par_98 = 7.4
  Par_99 = 1
  Par_100 = 29
Component equilibrium_constants
  mgT = Par_95
  k = Par_96
  c0 = 1
Component correction_factors
  RT2dadT = 1.4775
  B = 1.6
  Icorr = RT2dadT * sqrt(I) / (1 + B * sqrt(I))
  I1 = 0.1
  alphadebye = 1.17582
  IcorrpKa = 1 * alphadebye * (sqrt(I1) / (1 + B * sqrt(I1)) - sqrt(I) / (1 + B * sqrt(I))) / ln(10)
  TcorrpKa = (1 / T - 1 / T1) / (ln(10) * R)
  RTalpha = 2.91482
  IcorrdeltaGpof = RTalpha * sqrt(I) / (1 + B * sqrt(I))
  pKak_Pi = 0.5
  deltaH1o_Pi = 3
  deltaHmgo_Pi = -2.9
  deltaH1_Pi = deltaH1o_Pi + Icorr * (2^2 + 1^2 - 1^2)
  deltaHmg_Pi = deltaHmgo_Pi + Icorr * (2^2 + 2^2 - 0^2)
  pKa1_Pi = 6.75 + IcorrpKa / 1 * (2^2 + 1^2 - 1^2) + TcorrpKa * deltaH1_Pi
  pKamg_Pi = 1.65 + IcorrpKa / 1 * (2^2 + 1^2 - 1^2) + TcorrpKa * deltaHmg_Pi
  P_Pi = 1 + 10^(-pH_cy + pKa1_Pi) + mg / c0 * 10^pKamg_Pi + k / c0 * 10^pKak_Pi
  HPi2 = 1 / P_Pi
  H2Pi1 = 10^(-pH_cy + pKa1_Pi) * HPi2
  kPi = k / c0 * 10^pKak_Pi * HPi2
  mgPi = mg / c0 * 10^pKamg_Pi * HPi2
  Navg_Pi = 1 * H2Pi1
  dNavgPidH = 10^pKa1_Pi * (P_Pi - 10^(-pH_cy + pKa1_Pi)) / (c0 * P_Pi^2)
  dNavgPidmg = (-10^(-pH_cy)) / c0 * 10^(pKa1_Pi + pKamg_Pi) / P_Pi^2
  dmgPidmg = (P_Pi * 10^pKamg_Pi / c0 - mg / c0 * 10^(2 * pKamg_Pi) / c0) / P_Pi^2
  dmgPidpH = mg / c0 * 10^(-pH_cy + pKa1_Pi + pKamg_Pi) * ln(10) / P_Pi^2
  NH_HPi2 = 1
  deltaGof_HPi2 = -1096.1
  deltaGpof_HPi2 = deltaGof_HPi2 + NH_HPi2 * ln(10) * R * T * pH_cy - IcorrdeltaGpof * (4 - NH_HPi2)
  deltaH1o_ATP = -5
  deltaHmgo_ATP = -18
  deltaHko_ATP = -1
  deltaH1_ATP = deltaH1o_ATP + Icorr * (4^2 + 1^2 - 3^2)
  deltaHmg_ATP = deltaHmgo_ATP + Icorr * (4^2 + 2^2 - 2^2)
  deltaHk_ATP = deltaHko_ATP + Icorr * (4^2 + 1^2 - 3^2)
  pKa1_ATP = 6.48 + IcorrpKa / 1 * (4^2 + 1^2 - 3^2) + TcorrpKa * deltaH1_ATP
  pKamg_ATP = 4.19 + IcorrpKa / 1 * (4^2 + 2^2 - 2^2) + TcorrpKa * deltaHmg_ATP
  pKak_ATP = 1.17 + IcorrpKa / 1 * (4^2 + 1^2 - 3^2) + TcorrpKa * deltaHk_ATP
  P_ATP = 1 + 10^(-pH_cy + pKa1_ATP) + mg / c0 * 10^pKamg_ATP + k / c0 * 10^pKak_ATP
  ATP4 = 1 / P_ATP
  HATP3 = 10^(-pH_cy + pKa1_ATP) * ATP4
  mgATP2 = mg / c0 * 10^pKamg_ATP * ATP4
  kATP = k / c0 * 10^pKak_ATP * ATP4
  Navg_ATP = 0 * ATP4 + 1 * HATP3 + 0 * mgATP2 + 0 * kATP
  dNavgATPdH = 10^pKa1_ATP * (P_ATP - 10^(-pH_cy + pKa1_ATP)) / (c0 * P_ATP^2)
  dNavgATPdmg = (-10^(-pH_cy)) / c0 * 10^(pKa1_ATP + pKamg_ATP) / P_ATP^2
  dmgATP2dmg = (P_ATP * 10^pKamg_ATP / c0 - mg / c0 * 10^(2 * pKamg_ATP) / c0) / P_ATP^2
  dmgATP2dpH = mg / c0 * 10^(-pH_cy + pKa1_ATP + pKamg_ATP) * ln(10) / P_ATP^2
  NH_ATP4 = 12
  deltaGof_ATP4 = -2768.1
  deltaGpof_ATP4 = deltaGof_ATP4 + NH_ATP4 * R * T * ln(10) * pH_cy - IcorrdeltaGpof * (16 - NH_ATP4)
  pKak_ADP = 1
  deltaH1o_ADP = -3
  deltaHmgo_ADP = -15
  deltaH1_ADP = deltaH1o_ADP + Icorr * (3^2 + 1^2 - 2^2)
  deltaHmg_ADP = deltaHmgo_ADP + Icorr * (3^2 + 2^2 - 1^2)
  pKa1_ADP = 6.38 + IcorrpKa / 1 * (3^2 + 1^2 - 2^2) + TcorrpKa * deltaH1_ADP
  pKamg_ADP = 3.25 + IcorrpKa / 1 * (3^2 + 2^2 - 1^2) + TcorrpKa * deltaHmg_ADP
  P_ADP = 1 + 10^(-pH_cy + pKa1_ADP) + mg / c0 * 10^pKamg_ADP + k / c0 * 10^pKak_ADP
  ADP3 = 1 / P_ADP
  HADP2 = 10^(-pH_cy + pKa1_ADP) * ADP3
  mgADP = ADP3 * mg / c0 * 10^pKamg_ADP
  kADP = ADP3 * k / c0 * 10^pKak_ADP
  Navg_ADP = 0 * ADP3 + 1 * HADP2 + 0 * mgADP + 0 * kADP
  dNavgADPdH = 10^pKa1_ADP * (P_ADP - 10^(-pH_cy + pKa1_ADP)) / (c0 * P_ADP^2)
  dNavgADPdmg = (-10^(-pH_cy)) / c0 * 10^(pKa1_ADP + pKamg_ADP) / P_ADP^2
  dmgADPdmg = (P_ADP * 10^pKamg_ADP / c0 - mg / c0 * 10^(2 * pKamg_ADP) / c0) / P_ADP^2
  dmgADPdpH = mg / c0 * 10^(-pH_cy + pKa1_ADP + pKamg_ADP) * ln(10) / P_ADP^2
  NH_ADP3 = 12
  deltaGof_ADP3 = -1906.13
  deltaGpof_ADP3 = deltaGof_ADP3 + NH_ADP3 * R * T * ln(10) * pH_cy - IcorrdeltaGpof * (9 - NH_ADP3)
  deltaH1o_AMP = -3
  deltaHmgo_AMP = -7.5
  deltaH1_AMP = deltaH1o_AMP + Icorr * (2^2 + 1^2 - 1^2)
  deltaHmg_AMP = deltaHmgo_AMP + Icorr * (2^2 + 2^2 - 0^2)
  pKa1_AMP = 6.29 + IcorrpKa / 1 * (2^2 + 1^2 - 1^2) + TcorrpKa * deltaH1_AMP
  pKamg_AMP = 1.92 + IcorrpKa / 1 * (2^2 + 2^2 - 0^2) + TcorrpKa * deltaHmg_AMP
  P_AMP = 1 + 10^(pKa1_AMP - pH_cy) + mg / c0 * 10^pKamg_AMP
  AMP2 = 1 / P_AMP
  HAMP1 = AMP2 * 10^(pKa1_AMP - pH_cy)
  mgAMP = mg / c0 * 10^pKamg_AMP * AMP2
  Navg_AMP = 0 * AMP2 + HAMP1 + 0 * mgAMP
  dNavgAMPdH = 10^pKa1_AMP * (P_AMP - 10^(-pH_cy + pKa1_AMP)) / (c0 * P_AMP^2)
  dNavgAMPdmg = (-10^(-pH_cy)) / c0 * 10^(pKa1_AMP + pKamg_AMP) / P_AMP^2
  dmgAMPdmg = (P_AMP * 10^pKamg_AMP / c0 - mg / c0 * 10^(2 * pKamg_AMP) / c0) / P_AMP^2
  dmgAMPdpH = mg / c0 * 10^(-pH_cy + pKa1_AMP + pKamg_AMP) * ln(10) / P_AMP^2
  NH_AMP2 = 12
  deltaGof_AMP2 = -1040.45
  deltaGpof_AMP2 = deltaGof_AMP2 + NH_AMP2 * ln(10) * R * T * pH_cy - IcorrdeltaGpof * (4 - NH_AMP2)
  pKak_PCR = 0.31
  deltaH1o_PCR = 2.66
  deltaHmgo_PCR = 8.19
  deltaH1_PCR = deltaH1o_PCR + Icorr * (2^2 + 1^2 - 1^2)
  deltaHmg_PCR = deltaHmgo_PCR + Icorr * (2^2 + 2^2 - 0^2)
  pKa1_PCR = 4.5 + IcorrpKa / 1 * (2^2 + 1^2 - 1^2) + TcorrpKa * deltaH1_PCR
  pKamg_PCR = 1.6 + IcorrpKa / 1 * (2^2 + 2^2 - 0^2) + TcorrpKa * deltaHmg_PCR
  P_PCR = 1 + 10^(-pH_cy + pKa1_PCR) + mg / c0 * 10^pKamg_PCR + k / c0 * 10^pKak_PCR
  HPCR = 1 / P_PCR
  H2PCR = 10^(-pH_cy + pKa1_PCR) * HPCR
  kPCR = k / c0 * 10^pKak_PCR * HPCR
  mgPCR = mg / c0 * 10^pKamg_PCR * HPCR
  Navg_PCR = H2PCR
  dNavgPCRdH = 10^pKa1_PCR * (P_PCR - 10^(-pH_cy + pKa1_PCR)) / (c0 * P_PCR^2)
  dNavgPCRdmg = (-10^(-pH_cy)) / c0 * 10^(pKa1_PCR + pKamg_PCR) / P_PCR^2
  dmgPCRdmg = (P_PCR * 10^pKamg_PCR / c0 - mg / c0 * 10^(2 * pKamg_PCR) / c0) / P_PCR^2
  dmgPCRdpH = mg / c0 * 10^(-pH_cy + pKa1_PCR + pKamg_PCR) * ln(10) / P_PCR^2
  NH_HPCR = 8
  pKa1_CR = 2.3
  P_CR = 1 + 10^(-pH_cy + pKa1_CR)
  HCR = 1 / P_CR
  H2CR = HCR * 10^(-pH_cy + pKa1_CR)
  Navg_CR = 0 * HCR + 1 * H2CR
  dNavgCRdH = 10^pKa1_CR * (P_CR - 10^(-pH_cy + pKa1_CR)) / (c0 * P_CR^2)
  dNavgCRdmg = 0
  NH_HCR = 9
  deltaH1o_G1P = -1.7
  deltaHmgo_G1P = -12
  deltaH1_G1P = deltaH1o_G1P + Icorr * (2^2 + 1^2 - 1^2)
  deltaHmg_G1P = deltaHmgo_G1P + Icorr * (2^2 + 2^2 - 0^2)
  pKa1_G1P = 6.09 + IcorrpKa / 1 * (2^2 + 1^2 - 1^2) + TcorrpKa * deltaH1_G1P
  pKamg_G1P = 2.48 + IcorrpKa / 1 * (2^2 + 2^2 - 0^2) + TcorrpKa * deltaHmg_G1P
  P_G1P = 1 + 10^(-pH_cy) * 10^pKa1_G1P + mg / c0 * 10^pKamg_G1P
  UG1P = 1 / P_G1P
  HG1P = UG1P * 10^(-pH_cy + pKa1_G1P)
  mgG1P = UG1P * mg / c0 * 10^pKamg_G1P
  Navg_G1P = HG1P
  dNavgG1PdH = 10^pKa1_G1P * (P_G1P - 10^(-pH_cy + pKa1_G1P)) / (c0 * P_G1P^2)
  dNavgG1Pdmg = (-10^(-pH_cy)) / c0 * 10^(pKa1_G1P + pKamg_G1P) / P_G1P^2
  dmgG1Pdmg = (P_G1P * 10^pKamg_G1P / c0 - mg / c0 * 10^(2 * pKamg_G1P) / c0) / P_G1P^2
  dmgG1PdpH = mg / c0 * 10^(-pH_cy + pKa1_G1P + pKamg_G1P) * ln(10) / P_G1P^2
  NH_UG1P = 11
  deltaGof_UG1P = -1756.87
  deltaGpof_UG1P = deltaGof_UG1P + NH_UG1P * ln(10) * R * T * pH_cy - IcorrdeltaGpof * (4 - NH_UG1P)
  pKa1_G6P = 6.11
  P_G6P = 1 + 10^(-pH_cy + pKa1_G6P)
  UG6P = 1 / P_G6P
  HG6P = UG6P * 10^(-pH_cy + pKa1_G6P)
  Navg_G6P = HG6P
  dNavgG6PdH = 10^pKa1_G6P * (P_G6P - 10^(-pH_cy + pKa1_G6P)) / (c0 * P_G6P^2)
  dNavgG6Pdmg = 0
  NH_UG6P = 11
  deltaGof_UG6P = -1763.94
  deltaGpof_UG6P = deltaGof_UG6P + NH_UG6P * ln(10) * R * T * pH_cy - IcorrdeltaGpof * (4 - NH_UG6P)
  pKa1_F6P = 5.89
  P_F6P = 1 + 10^(-pH_cy + pKa1_F6P)
  UF6P = 1 / P_F6P
  HF6P = UF6P * 10^(-pH_cy + pKa1_F6P)
  Navg_F6P = HF6P
  dNavgF6PdH = 10^pKa1_F6P * (P_F6P - 10^(-pH_cy + pKa1_F6P)) / (c0 * P_F6P^2)
  dNavgF6Pdmg = 0
  NH_UF6P = 11
  deltaGof_UF6P = -1760.8
  deltaGpof_UF6P = deltaGof_UF6P + NH_UF6P * ln(10) * R * T * pH_cy - IcorrdeltaGpof * (4 - NH_UF6P)
  pKa1_FDP = 6.4
  pKa2_FDP = 5.92
  pKamg_FDP = 2.7
  P_FDP = 1 + 10^(-pH_cy + pKa1_FDP) + 10^((-2) * pH_cy + pKa1_FDP + pKa2_FDP) + mg / c0 * 10^pKamg_FDP
  UFDP = 1 / P_FDP
  HFDP = UFDP * 10^(-pH_cy + pKa1_FDP)
  H2FDP = UFDP * 10^((-2) * pH_cy + pKa1_FDP + pKa2_FDP)
  mgFDP = UFDP * mg / c0 * 10^pKamg_FDP
  Navg_FDP = HFDP + 2 * H2FDP
  dNavgFDPdH = (P_FDP * (10^pKa1_FDP + 2 * 10^(-pH_cy + pKa1_FDP + pKa2_FDP)) - (10^(-pH_cy + pKa1_FDP) + 2 * 10^((-2) * pH_cy + pKa1_FDP + pKa2_FDP)) * (10^pKa1_FDP + 2 * 10^(-pH_cy + pKa1_FDP + pKa2_FDP))) / (c0 * P_FDP^2)
  dNavgFDPdmg = (-(10^(-pH_cy + pKa1_FDP) + 2 * 10^((-2) * pH_cy + pKa1_FDP + pKa2_FDP))) * 10^pKamg_FDP / (c0 * P_FDP^2)
  dmgFDPdmg = (P_FDP * 10^pKamg_FDP / c0 - mg / c0 * 10^(2 * pKamg_FDP) / c0) / P_FDP^2
  dmgFDPdpH = mg / c0 * 10^pKamg_FDP * (P_FDP * 10^(-pH_cy + pKa1_FDP) * ln(10) - 10^((-2) * pH_cy + pKa1_FDP + pKa2_FDP) * 2 * ln(10)) / P_FDP^2
  NH_UFDP = 10
  deltaGof_UFDP = -2601.4
  deltaGpof_UFDP = deltaGof_UFDP + NH_UFDP * ln(10) * R * T * pH_cy - IcorrdeltaGpof * (16 - NH_UFDP)
  pKa1_GAP = 6.45
  P_GAP = 1 + 10^(-pH_cy + pKa1_GAP)
  UGAP = 1 / P_GAP
  HGAP = UGAP * 10^(-pH_cy + pKa1_GAP)
  Navg_GAP = HGAP
  dNavgGAPdH = 10^pKa1_GAP * (P_GAP - 10^(-pH_cy + pKa1_GAP)) / (c0 * P_GAP^2)
  dNavgGAPdmg = 0
  NH_UGAP = 5
  deltaGof_UGAP = -1288.6
  deltaGpof_UGAP = deltaGof_UGAP + NH_UGAP * ln(10) * R * T * pH_cy - IcorrdeltaGpof * (4 - NH_UGAP)
  pKamg_G3P = 1.63
  deltaH1o_G3P = -3.1
  deltaH1_G3P = deltaH1o_G3P + Icorr * (2^2 + 1^2 - 1^2)
  pKa1_G3P = 6.22 + IcorrpKa / 1 * (2^2 + 1^2 - 1^2) + TcorrpKa * deltaH1_G3P
  P_G3P = 1 + 10^(-pH_cy + pKa1_G3P) + mg / c0 * 10^pKamg_G3P
  UG3P = 1 / P_G3P
  HG3P = UG3P * 10^(-pH_cy + pKa1_G3P)
  mgG3P = UG3P * mg / c0 * 10^pKamg_G3P
  Navg_G3P = HG3P
  dNavgG3PdH = 10^pKa1_G3P * (P_G3P - 10^(-pH_cy + pKa1_G3P)) / (c0 * P_G3P^2)
  dNavgG3Pdmg = (-10^(-pH_cy)) / c0 * 10^(pKa1_G3P + pKamg_G3P) / P_G3P^2
  dmgG3Pdmg = (P_G3P * 10^pKamg_G3P / c0 - mg / c0 * 10^(2 * pKamg_G3P) / c0) / P_G3P^2
  dmgG3PdpH = mg / c0 * 10^(-pH_cy + pKa1_G3P + pKamg_G3P) * ln(10) / P_G3P^2
  NH_UG3P = 7
  deltaGof_UG3P = -1339.25
  deltaGpof_UG3P = deltaGof_UG3P + NH_UG3P * ln(10) * R * T * pH_cy - IcorrdeltaGpof * (4 - NH_UG3P)
  pKa1_DHAP = 5.9
  pKamg_DHAP = 1.57
  P_DHAP = 1 + 10^(-pH_cy + pKa1_DHAP) + mg / c0 * 10^pKamg_DHAP
  UDHAP = 1 / P_DHAP
  HDHAP = UDHAP * 10^(-pH_cy + pKa1_DHAP)
  mgDHAP = UDHAP * mg / c0 * 10^pKamg_DHAP
  Navg_DHAP = HDHAP
  dNavgDHAPdH = 10^pKa1_DHAP * (P_DHAP - 10^(-pH_cy + pKa1_DHAP)) / (c0 * P_DHAP^2)
  dNavgDHAPdmg = (-10^(-pH_cy)) / c0 * 10^(pKa1_DHAP + pKamg_DHAP) / P_DHAP^2
  dmgDHAPdmg = (P_DHAP * 10^pKamg_DHAP / c0 - mg / c0 * 10^(2 * pKamg_DHAP) / c0) / P_DHAP^2
  dmgDHAPdpH = mg / c0 * 10^(-pH_cy + pKa1_DHAP + pKamg_DHAP) * ln(10) / P_DHAP^2
  NH_UDHAP = 5
  deltaGof_UDHAP = -1296.26
  deltaGpof_UDHAP = deltaGof_UDHAP + NH_UDHAP * ln(10) * R * T * pH_cy - IcorrdeltaGpof * (4 - NH_UDHAP)
  pKa1_13DPG = 7.5
  P_13DPG = 1 + 10^(-pH_cy + pKa1_13DPG)
  U13DPG = 1 / P_13DPG
  H13DPG = U13DPG * 10^(-pH_cy + pKa1_13DPG)
  Navg_13DPG = H13DPG
  dNavg13DPGdH = 10^pKa1_13DPG * (P_13DPG - 10^(-pH_cy + pKa1_13DPG)) / (c0 * P_13DPG^2)
  dNavg13DPGdmg = 0
  NH_U13DPG = 4
  deltaGof_U13DPG = -2356.14
  deltaGpof_U13DPG = deltaGof_U13DPG + NH_U13DPG * ln(10) * R * T * pH_cy - IcorrdeltaGpof * (16 - NH_U13DPG)
  pKa1_3PG = 6.21
  P_3PG = 1 + 10^(-pH_cy + 6.21)
  U3PG = 1 / P_3PG
  H3PG = U3PG * 10^(-pH_cy + 6.21)
  Navg_3PG = H3PG
  dNavg3PGdH = 10^pKa1_3PG * (P_3PG - 10^(-pH_cy + pKa1_3PG)) / (c0 * P_3PG^2)
  dNavg3PGdmg = 0
  NH_U3PG = 4
  deltaGof_U3PG = -1502.54
  deltaGpof_U3PG = deltaGof_U3PG + NH_U3PG * ln(10) * R * T * pH_cy - IcorrdeltaGpof * (9 - NH_U3PG)
  pKa1_2PG = 7
  pKamg_2PG = 2.45
  pKak_2PG = 1.18
  P_2PG = 1 + 10^(-pH_cy + pKa1_2PG) + mg / c0 * 10^pKamg_2PG + k / c0 * 10^pKak_2PG
  U2PG = 1 / P_2PG
  H2PG = U2PG * 10^(-pH_cy + pKa1_2PG)
  mg2PG = U2PG * mg / c0 * 10^pKamg_2PG
  k2PG = U2PG * k / c0 * 10^pKak_2PG
  Navg_2PG = H2PG
  dNavg2PGdH = 10^pKa1_2PG * (P_2PG - 10^(-pH_cy + pKa1_2PG)) / (c0 * P_2PG^2)
  dNavg2PGdmg = (-10^(-pH_cy)) / c0 * 10^(pKa1_2PG + pKamg_2PG) / P_2PG^2
  dmg2PGdmg = (P_2PG * 10^pKamg_2PG / c0 - mg / c0 * 10^(2 * pKamg_2PG) / c0) / P_2PG^2
  dmg2PGdpH = mg / c0 * 10^(-pH_cy + pKa1_2PG + pKamg_2PG) * ln(10) / P_2PG^2
  NH_U2PG = 4
  deltaGof_U2PG = -1496.38
  deltaGpof_U2PG = deltaGof_U2PG + NH_U2PG * ln(10) * R * T * pH_cy - IcorrdeltaGpof * (9 - NH_U2PG)
  pKa1_PEP = 6.35
  pKamg_PEP = 2.26
  pKak_PEP = 1.08
  P_PEP = 1 + 10^(pKa1_PEP - pH_cy) + mg / c0 * 10^pKamg_PEP + k / c0 * 10^pKak_PEP
  UPEP = 1 / P_PEP
  HPEP = UPEP * 10^(pKa1_PEP - pH_cy)
  kPEP = UPEP * k / c0 * 10^pKak_PEP
  mgPEP = UPEP * mg / c0 * 10^pKamg_PEP
  Navg_PEP = HPEP
  dNavgPEPdH = 10^pKa1_PEP * (P_PEP - 10^(-pH_cy + pKa1_PEP)) / (c0 * P_PEP^2)
  dNavgPEPdmg = (-10^(-pH_cy)) / c0 * 10^(pKa1_PEP + pKamg_PEP) / P_PEP^2
  dmgPEPdmg = (P_PEP * 10^pKamg_PEP / c0 - mg / c0 * 10^(2 * pKamg_PEP) / c0) / P_PEP^2
  dmgPEPdpH = mg / c0 * 10^(-pH_cy + pKa1_PEP + pKamg_PEP) * ln(10) / P_PEP^2
  NH_UPEP = 2
  deltaGof_UPEP = -1263.65
  deltaGpof_UPEP = deltaGof_UPEP + NH_UPEP * ln(10) * R * T * pH_cy - IcorrdeltaGpof * (9 - NH_UPEP)
  pKa1_PYR = 2.49
  P_PYR = 1 + 10^(-pH_cy + pKa1_PYR)
  UPYR = 1 / P_PYR
  HPYR = UPYR * 10^(-pH_cy + pKa1_PYR)
  Navg_PYR = HPYR
  dNavgPYRdH = 10^pKa1_PYR * (P_PYR - 10^(-pH_cy + pKa1_PYR)) / (c0 * P_PYR^2)
  dNavgPYRdmg = 0
  NH_UPYR = 3
  deltaGof_UPYR = -472.27
  deltaGpof_UPYR = deltaGof_UPYR + NH_UPYR * ln(10) * R * T * pH_cy - IcorrdeltaGpof * (1 - NH_UPYR)
  pKamg_LAC = 0.98
  deltaH1o_LAC = -0.33
  deltaH1_LAC = deltaH1o_LAC + Icorr * (1^2 + 1^2 - 0^2)
  pKa1_LAC = 3.67 + IcorrpKa / 1 * (1^2 + 1^2 - 0^2) + TcorrpKa * deltaH1_LAC
  P_LAC = 1 + 10^(-pH_cy + pKa1_LAC) + mg / c0 * 10^pKamg_LAC
  ULAC = 1 / P_LAC
  HLAC = ULAC * 10^(-pH_cy + pKa1_LAC)
  mgLAC = mg / c0 * 10^pKamg_LAC * ULAC
  Navg_LAC = HLAC
  dNavgLACdH = 10^pKa1_LAC * (P_LAC - 10^(-pH_cy + pKa1_LAC)) / (c0 * P_LAC^2)
  dNavgLACdmg = (-10^(-pH_cy)) / c0 * 10^(pKa1_LAC + pKamg_LAC) / P_LAC^2
  dmgLACdmg = (P_LAC * 10^pKamg_LAC / c0 - mg / c0 * 10^(2 * pKamg_LAC) / c0) / P_LAC^2
  dmgLACdpH = mg / c0 * 10^(-pH_cy + pKa1_LAC + pKamg_LAC) * ln(10) / P_LAC^2
  NH_ULAC = 5
  deltaGof_ULAC = -516.72
  deltaGpof_ULAC = deltaGof_ULAC + NH_ULAC * ln(10) * R * T * pH_cy - IcorrdeltaGpof * (1 - NH_ULAC)
  dNH_GLY = -10
  deltaGpo_GLY = 655.7 + dNH_GLY * ln(10) * R * T * pH_cy
  NH_NAD = 26
  deltaGof_NAD = 0
  deltaGpof_NAD = deltaGof_NAD + NH_NAD * ln(10) * R * T * pH_cy - IcorrdeltaGpof * (1 - NH_NAD)
  NH_NADH = 27
  deltaGof_NADH = 22.65
  deltaGpof_NADH = deltaGof_NADH + NH_NADH * ln(10) * R * T * pH_cy - IcorrdeltaGpof * (4 - NH_NADH)
  NH_H2O = 2
  deltaGof_H2O = -237.19
  deltaGpof_H2O = deltaGof_H2O + NH_H2O * ln(10) * R * T * pH_cy - IcorrdeltaGpof * (0 - NH_H2O)
  NH_H = 1
  deltaGof_H = 0
  deltaGpof_H = deltaGof_H + NH_H * ln(10) * R * T * pH_cy
  deltaH_CK = Navg_ATP + Navg_CR - Navg_PCR - Navg_ADP + NH_ATP4 + NH_HCR - NH_HPCR - NH_ADP3
  Kref_CK = 258000000
  deltaHo_CKo = -17.55
  deltaH1_CK = deltaHo_CKo + Icorr * (2^2 + 3^2 + 1^2 - 4^2 - 0^2)
  Kref_CKI = exp(ln(Kref_CK) + alphadebye * sqrt(I) * (2^2 + 3^2 + 1^2 - 4^2 - 0^2) / (1 + B * sqrt(I)))
  Kref_CKT = 10^(log10(Kref_CKI) - TcorrpKa * deltaH1_CK)
  deltaGpo_CK = (-R) * T * ln(Kref_CKT)
  Kapp_CK = exp((-deltaGpo_CK) / (R * T)) * 10^(-pH_cy) * P_ATP * P_CR / (P_PCR * P_ADP)
  deltaH_ADK = 2 * Navg_ADP - Navg_ATP - Navg_AMP + 2 * NH_ADP3 - NH_ATP4 - NH_AMP2
  deltaGpo_ADK = 2 * deltaGpof_ADP3 - deltaGpof_ATP4 - deltaGpof_AMP2
  Kapp_ADK = exp((-deltaGpo_ADK) / (R * T)) * P_ADP^2 / (P_ATP * P_AMP)
  deltaH_GP = Navg_G1P - Navg_Pi + 1 - NH_HPi2
  deltaGpo_GP = deltaGpo_GLY + deltaGpof_UG1P - deltaGpof_HPi2
  Kapp_GP = exp((-deltaGpo_GP) / (R * T)) * P_G1P / P_Pi
  deltaH_PGLM = Navg_G6P - Navg_G1P + NH_UG6P - NH_UG1P
  deltaGpo_PGLM = deltaGpof_UG6P - deltaGpof_UG1P
  Kapp_PGLM = exp((-deltaGpo_PGLM) / (R * T)) * P_G6P / P_G1P
  deltaH_PGI = Navg_F6P - Navg_G6P + NH_UF6P - NH_UG6P
  deltaGpo_PGI = deltaGpof_UF6P - deltaGpof_UG6P
  Kapp_PGI = exp((-deltaGpo_PGI) / (R * T)) * P_F6P / P_G6P
  deltaH_PFK = Navg_ADP + Navg_FDP - Navg_F6P - Navg_ATP + NH_ADP3 + NH_UFDP - NH_UF6P - NH_ATP4
  deltaGpo_PFK = deltaGpof_UFDP + deltaGpof_ADP3 + deltaGpof_H - deltaGpof_UF6P - deltaGpof_ATP4
  Kapp_PFK = exp((-deltaGpo_PFK) / (R * T)) * P_FDP * P_ADP / (P_F6P * P_ATP * 10^(-pH_cy))
  deltaH_ALD = Navg_DHAP + Navg_GAP - Navg_FDP + NH_UDHAP + NH_UGAP - NH_UFDP
  deltaGpo_ALD = deltaGpof_UDHAP + deltaGpof_UGAP - deltaGpof_UFDP
  Kapp_ALD = 1 * exp((-deltaGpo_ALD) / (R * T)) * P_GAP * P_FDP / P_DHAP
  deltaH_TPI = Navg_DHAP - Navg_GAP + NH_UDHAP - NH_UGAP
  deltaGpo_TPI = deltaGpof_UDHAP - deltaGpof_UGAP
  Kapp_TPI = exp((-deltaGpo_TPI) / (R * T)) * P_DHAP / P_GAP
  deltaH_GAPDH = Navg_13DPG - Navg_GAP - Navg_Pi + NH_U13DPG + NH_NADH - NH_UGAP - NH_HPi2 - NH_NAD
  deltaGpo_GAPDH = deltaGpof_U13DPG + deltaGpof_NADH + deltaGpof_H - deltaGpof_HPi2 - deltaGpof_UGAP - deltaGpof_NAD
  Kapp_GAPDH = exp((-deltaGpo_GAPDH) / (R * T)) * P_13DPG / (P_Pi * P_GAP * 10^(-pH_cy) * 1)
  deltaH_G3PDH = Navg_DHAP - Navg_G3P + NH_UDHAP + NH_NADH - NH_NAD - NH_UG3P
  deltaGpo_G3PDH = deltaGpof_H + deltaGpof_NADH + deltaGpof_UDHAP - deltaGpof_NAD - deltaGpof_UG3P
  Kapp_G3PDH = exp((-deltaGpo_G3PDH) / (R * T)) * P_DHAP / (P_G3P * 10^(-pH_cy))
  deltaH_PGK = Navg_3PG + Navg_ATP - Navg_13DPG - Navg_ADP + NH_U3PG + NH_ATP4 - NH_U13DPG - NH_ADP3
  deltaGpo_PGK = deltaGpof_ATP4 + deltaGpof_U3PG - deltaGpof_U13DPG - deltaGpof_ADP3
  Kapp_PGK = exp((-deltaGpo_PGK) / (R * T)) * P_ATP * P_3PG / (P_13DPG * P_ADP)
  deltaH_PGM = Navg_2PG - Navg_3PG + NH_U2PG - NH_U3PG
  deltaGpo_PGM = deltaGpof_U2PG - deltaGpof_U3PG
  Kapp_PGM = exp((-deltaGpo_PGM) / (R * T)) * P_2PG / P_3PG
  deltaH_ENOL = Navg_PEP - Navg_2PG + NH_H2O + NH_UPEP - NH_U2PG
  deltaGpo_ENOL = deltaGpof_H2O + deltaGpof_UPEP - deltaGpof_U2PG
  Kapp_ENOL = exp((-deltaGpo_ENOL) / (R * T)) * P_PEP / P_2PG
  deltaH_PK = Navg_PYR + Navg_ATP - Navg_PEP - Navg_ADP + NH_UPYR + NH_ATP4 - NH_UPEP - NH_ADP3
  deltaGpo_PK = deltaGpof_UPYR + deltaGpof_ATP4 - deltaGpof_H - deltaGpof_UPEP - deltaGpof_ADP3
  Kapp_PK = exp((-deltaGpo_PK) / (R * T)) * P_PYR * P_ATP * 10^(-pH_cy) / (P_PEP * P_ADP)
  deltaH_LDH = Navg_LAC - Navg_PYR + NH_ULAC + NH_NAD - NH_UPYR - NH_NADH
  deltaGpo_LDH = deltaGpof_ULAC + deltaGpof_NAD - deltaGpof_UPYR - deltaGpof_NADH - deltaGpof_H
  Kapp_LDH = exp((-deltaGpo_LDH) / (R * T)) * P_LAC * 10^(-pH_cy) / P_PYR
  deltaH_ATPase = Navg_ADP + Navg_Pi - Navg_ATP + NH_ADP3 + NH_HPi2 - NH_ATP4 - NH_H2O
  deltaGpo_ATPase = deltaGpof_ADP3 + deltaGpof_HPi2 + deltaGpof_H - deltaGpof_H2O - deltaGpof_ATP4
  Kapp_ATPase = exp((-deltaGpo_ATPase) / (R * T)) * P_ADP * P_Pi / (P_ATP * 10^(-pH_cy))